MNXR110770: linoleate:oxygen (8R)-oxidoreductase

Reaction: (9Z,12Z)-octadecadienoate (MNXM1108069) + O2 (MNXM735438) = (8R,9Z,12Z)-8-hydroperoxyoctadeca-9,12-dienoate (MNXM1511)
Mass and charge balanced.
Compounds:
- (9Z,12Z)-octadecadienoate (MNXM1108069; chebi:30245), C18H31O2, charge -1, SMILES CCCCC/C=C\C/C=C\CCCCCCCC(=O)[O-]
- O2 (MNXM735438; chebi:15379), O2, charge 0, SMILES O=O
- (8R,9Z,12Z)-8-hydroperoxyoctadeca-9,12-dienoate (MNXM1511; chebi:58659), C18H31O4, charge -1, SMILES CCCCC/C=C\C/C=C\[C@@H](CCCCCCC(=O)[O-])OO
EC numbers: 1.13.11.44 (Transferred entry: 1.13.11.60 and 5.4.4.6); 1.13.11.60 (linoleate 8R-lipoxygenase)

The same reaction in each source database:
- KEGG R07061 (linoleate:oxygen (8R)-oxidoreductase): Linoleate + Oxygen <=> 8(R)-HPODE
- MetaCyc RXN-12756: linoleate + dioxygen => (8R)-HPODE
- Rhea 25395: (9Z,12Z)-octadecadienoate + O2 = (8R,9Z,12Z)-8-hydroperoxyoctadeca-9,12-dienoate
- SABIO-RK 7565: O2 + Linoleate = 8(R)-HPODE
- ModelSEED rxn04867 (linoleate:oxygen (8R)-oxidoreductase; 5,8-LDS (bifunctional enzyme); 5,8-linoleate diol synthase (bifunctional enzyme); 7,8-LDS (bifunctional enzyme); 7,8-linoleate diol synthase (bifunctional enzyme); Linoleate:(8R)-oxidoreductase; PpoA; R07061; linoleate 8R-lipoxygenase; linoleic acid 8R-dioxygenase): O2 + Linoleate = 8(R)-HPODE
